CMP-3-deoxy-D-manno-octulosonate biosynthesis in Acidovorax ebreus (strain TPSY) (Diaphorobacter sp. (strain TPSY))

Class: Nucleotide-sugar biosynthesis

Sub-pathway: CMP-3-deoxy-D-manno-octulosonate from 3-deoxy-D-manno-octulosonate and CTP
Step 1 of 1: 3-deoxy-manno-octulosonate cytidylyltransferase, gene kdsB (Dtpsy_1552), UniProt B9MI81, EC 2.7.7.38
  3-deoxy-alpha-D-manno-oct-2-ulosonate + CTP = CMP-3-deoxy-beta-D-manno-octulosonate + diphosphate [RHEA:23448]
  Location: Cytoplasm
  Function: Activates KDO (a required 8-carbon sugar) for incorporation into bacterial lipopolysaccharide in Gram-negative bacteria.
  Evidence for the pathway: by sequence model
